Organism: Haloarcula marismortui (strain ATCC 43049 / DSM 3752 / JCM 8966 / VKM B-1809) (Halobacterium marismortui)

Sub-pathway: L-valine from pyruvate
Step 2 of 4: Ketol-acid reductoisomerase (NADP(+)), gene ilvC (rrnAC0332), UniProt Q5V520, EC 1.1.1.86
  (2R)-2,3-dihydroxy-3-methylbutanoate + NADP(+) = (2S)-2-acetolactate + NADPH + H(+) [RHEA:22068]
  (2R,3R)-2,3-dihydroxy-3-methylpentanoate + NADP(+) = (S)-2-ethyl-2-hydroxy-3-oxobutanoate + NADPH + H(+) [RHEA:13493]
  Cofactors: Mg(2+)
  Function: Involved in the biosynthesis of branched-chain amino acids (BCAA). Catalyzes an alkyl-migration followed by a ketol-acid reduction of (S)-2-acetolactate (S2AL) to yield (R)-2,3-dihydroxy-isovalerate. In the isomerase reaction, S2AL is rearranged via a Mg-dependent methyl migration to produce 3-hydroxy-3-methyl-2-ketobutyrate (HMKB). In the reductase reaction, this 2-ketoacid undergoes a metal-dependent reduction by NADPH to yield (R)-2,3-dihydroxy-isovalerate.
  Evidence for the pathway: by sequence model
Step 3 of 4: Dihydroxy-acid dehydratase, gene ilvD (rrnAC0302), UniProt Q5V545, EC 4.2.1.9
  (2R)-2,3-dihydroxy-3-methylbutanoate => 3-methyl-2-oxobutanoate + H2O [RHEA:24809]
  (2R,3R)-2,3-dihydroxy-3-methylpentanoate => (S)-3-methyl-2-oxopentanoate + H2O [RHEA:27694]
  Cofactors: [2Fe-2S] cluster, Mg(2+)
  Evidence for the pathway: by sequence model

Pathway: L-valine biosynthesis (amino-acid biosynthesis) in Haloarcula marismortui (strain ATCC 43049 / DSM 3752 / JCM 8966 / VKM B-1809) (Halobacterium marismortui).
